Cytidylate kinase (cmk, b0910, UniProt P0A6I0); also called CK, Cytidine monophosphate kinase, CMP kinase, Protein mssA, p25

Organism: Escherichia coli K-12 MG1655
EC: 2.7.4.25
Location: Cytoplasm
General function: Involved in cytidylate kinase activity
Specific function: ATP, dATP, and GTP are equally effective as phosphate donors. CMP and dCMP are the best phosphate acceptors

Reactions
Adenosine triphosphate + dCMP <=> ADP + dCDP (R01665; PMID 21988831)
Adenosine triphosphate + dCMP => ADP + dCDP (PMID 22102590)

Metabolites
Adenosine triphosphate; ADP; CDP; Cytidine monophosphate; dCDP; dCMP; Deoxycytidine 5'-phosphate; Uridine 5'-diphosphate; Uridine 5'-monophosphate

Gene Ontology
Function: adenyl nucleotide binding; adenyl ribonucleotide binding; ATP binding; binding; catalytic activity; cytidylate kinase activity; kinase activity; nucleobase, nucleoside, nucleotide kinase activity; nucleoside binding; nucleotide kinase activity; purine nucleoside binding; transferase activity; transferase activity, transferring phosphorus-containing groups
Process: cellular nitrogen compound metabolic process; metabolic process; nitrogen compound metabolic process; nucleobase, nucleoside, nucleotide and nucleic acid metabolic process

References
PMID 9278503, PMID 9862805, PMID 7836281, PMID 16738553, PMID 8905232, PMID 6384724, PMID 6281725, PMID 9126287, PMID 8190075